mitomycin A (cpd35797) in ModelSEED biochemistry

formula C16H19N3O6, charge 0, mass 348.335; SMILES COC1=C(C)C(=O)C2=C(C1=O)[C@@H](COC(N)=O)[C@@]1(OC)[C@H]3N[C@H]3CN21; InChIKey HYFMSAFINFJTFH-NGSRAFSJSA-N

MetaCyc CPD-17519

Formed in:
- mitomycin C => mitomycin A (rxn59410)
Consumed in:
- S-Adenosyl-homocysteine + mitomycin A => S-Adenosyl-L-methionine + H+ + 6-demethylmitomycin A (rxn43985, EC 2.1.1.316)